Organism: Homo sapiens
Source: CancerSEA, state

Members (201):
ABL1, ACVR1, ADA, AGT, AKT1, ANXA1, ARX, ATG5, ATOH1, ATP11C, ATP2B2, ATP7A, AXL, BATF, BCL11B, BCL2, BCL3, BLOC1S6, BMP10, BMP2, BMP6, BRAF, CASP8, CAV3, CCL19, CCNB1, CD86, CDC42, CDH2, CDK1, CDON, CEBPA, CEBPB, CLIC5, CREB1, CSF1, CSF1R, CSF2, CYP26B1, DCSTAMP, DLL4, DRD1, EDN3, EDNRB, EMX1, EOMES, EP300, EPHA2, ERBB4, ERCC2
FADD, FAM20C, FGF8, FGFR1, FGFR2, FLT3LG, FOXA1, FOXC2, FOXP1, GATA1, GATA4, GATA6, GDF7, GDNF, GDPD5, GNAS, GSX2, HDAC2, HEY2, HHEX, HIF1A, HMGB1, HOXA5, IGF1, IL11, IL12B, IL15, IL2, IL20, IL23A, IL23R, IL31RA, IL4R, ILK, INSM1, IRF4, JAG2, JUN, JUNB, KDM1A, KDM6B, KIT, KITLG, LAMB2, LEF1, LEP, LGALS1, LGALS9, LHFPL5, LHX1
LIF, LMNA, LYN, MAML1, MAP2K1, MAPK14, MAPK3, MCOLN3, MEF2A, MEF2C, MESP1, MMP14, MTOR, MYF5, MYF6, MYH9, MYLK3, MYO7A, MYOD1, MYOG, NCKAP1L, NFATC2, NFIB, NHERF1, NKAP, NKX2-1, NKX2-3, NRG1, NRP1, NTRK1, NTRK2, OCSTAMP, OVOL2, PAFAH1B1, PAX2, PDZD7, PF4, PITX2, PLS3, POU4F3, PPARG, PRDM1, PROM1, PROX1, PSEN1, PTGER4, PTN, PTPN11, PTPRZ1, RAC1
RAG1, RB1, RELB, RUNX1, RUNX2, RXRA, SAV1, SCRIB, SEC24B, SEMA4A, SEMA7A, SHOX2, SLC4A7, SLITRK6, SMAD4, SNAI1, SOD1, SOX10, SOX11, SOX4, SOX6, SP3, SPI1, SRF, STAT5B, STK11, STRC, SYK, TAL1, TENM4, TGFB2, TGFBR2, THRA, TMC1, TMEM100, TNFSF11, TNFSF9, TP63, TRAF6, TSC1, TSPAN2, VEGFA, WDPCP, WNT11, WNT5B, WNT7A, WNT8A, WT1, ZAP70, ZBTB1
ZEB2

Category: Differentiation